Models for Ebi function in R7 induction
ebi regulates epidermal growth factor receptor signaling pathways in Drosophila. Xinzhong Dong, et al. Genes Dev. 1999 Apr 15;13(8):954-965. PMC316643, Figure 9

Models for Ebi function in R7 induction. Data presented in this paper are consistent with the following models for Ebi function in R7 development. (A) Ebi functions in a common biochemical pathway with Phyl and Sina to down-regulate Ttk88; (B) Ebi is a signal-independent constitutive negative regulator of Ttk88; (C) Ebi participates in a parallel pathway regulating Ttk88 downregulation activated by the EGFR.

Text mining of the figure suggests these Drosophila melanogaster genes: Egfr, ras, phyl, sina, ebi
